Category: Head and Neck Neoplasms
Organism: Homo sapiens
Source: DisGeNet, disease

Members (33):
- APOBEC3B, AREG, BAP1, BCL2, BCL2L1, CDC73, CEBPA, CSF3, CYLD, DPYD, EGFR, ERBB2, ERBB3, FAT1, FGFR1, FGFR2, GPX1, GRP, MAL, MAPK1, MAPK3, PIK3CA, PIK3CB, PRAME, RAD51, RARB, STAT6, TGFA, TP53, TYMS, UROD, VEGFA, XRCC3